# References for The Ammonium Transporter Channel (Amt) Family (TC 1.A.11)

Andrade, S.L. and O. Einsle. The Amt/Mep/Rh family of ammonium transport proteins. Mol. Membr. Biol. 24: 357-365.
Andrade, S.L., A. Dickmanns, R. Ficner, and O. Einsle. (2005). Crystal structure of the archaeal ammonium transporter Amt-1 from Archaeoglobus fulgidus. Proc. Natl. Acad. Sci. USA 102: 14994-14999.
Ardin, A.C., K. Fujita, K. Nagayama, Y. Takashima, R. Nomura, K. Nakano, T. Ooshima, and M. Matsumoto-Nakano. (2014). Identification and functional analysis of an ammonium transporter in Streptococcus mutans. PLoS One 9: e107569.
Bakouh, N., F. Benjelloun, P. Hulin, F. Brouillard, A. Edelman, B. Chérif-Zahar, and G. Planelles. (2004). NH3 is involved in the NH4+ transport induced by the functional expression of the human RhC glycoprotein. J. Biol. Chem. 279: 15975-15983.
Barnes, E.M., Jr. and A. Jayakumar. (1993). NH4+ transport systems in Escherichia coli. In: E.P. Bakker (Ed.), Alkali Cation Transport Systems in Prokaryotes, Boca Raton, FL: CRC Press, pp. 397-409.
Blakey, D., A. Leech, G.H. Thomas, G. Coutts, K. Findlay, and M. Merrick. (2002). Purification of the Escherichia coli ammonium transporter AmtB reveals a trimeric stoichiometry. Biochem. J. 364: 527-535.
Blauwkamp, T.A. and A.J. Ninfa. (2003). Antagonism of PII signalling by the AmtB protein of Escherichia coli. Mol. Microbiol. 48: 1017-1028.
Boeckstaens, M., B. André, and A.M. Marini. (2008). Distinct transport mechanisms in yeast ammonium transport/sensor proteins of the mep/amt/rh family and impact on filamentation. J. Biol. Chem. 283: 21362-21370.
Chen, X.L., B. Zhang, Y.R. Chng, J.L.Y. Ong, S.F. Chew, W.P. Wong, S.H. Lam, T. Nakada, and Y.K. Ip. (2017). Ammonia exposure affects the mRNA and protein expression levels of certain Rhesus glycoproteins in the gills of climbing perch. J Exp Biol. [Epub: Ahead of Print]
Cherif-Zahar, B., A. Durand, I. Schmidt, N. Hamdaoui, I. Matic, M. Merrick, and G. Matassi. (2007). Evolution and functional characterization of the RH50 gene from the ammonia-oxidizing bacterium Nitrosomonas europaea. J. Bacteriol. 189: 9090-9100.
Conroy, M.J., P.A. Bullough, M. Merrick, and N.D. Avent. (2005). Modelling the human rhesus proteins: implications for structure and function. Br J Haematol 131: 543-551.
Cruz-Bustos, T., E. Potapenko, M. Storey, and R. Docampo. (2018). An Intracellular Ammonium Transporter Is Necessary for Replication, Differentiation, and Resistance to Starvation and Osmotic Stress in. mSphere 3:.
Cui, G., M.K. Konciute, L. Ling, L. Esau, J.B. Raina, B. Han, O.R. Salazar, J.S. Presnell, N. Rädecker, H. Zhong, J. Menzies, P.A. Cleves, Y.J. Liew, C.J. Krediet, V. Sawiccy, M.J. Cziesielski, P. Guagliardo, J. Bougoure, M. Pernice, H. Hirt, C.R. Voolstra, V.M. Weis, J.R. Pringle, and M. Aranda. (2023). Molecular insights into the Darwin paradox of coral reefs from the sea anemone Aiptasia. Sci Adv 9: eadf7108.
Dabas, N., S. Schneider, and J. Morschhäuser. (2009). Mutational analysis of the Candida albicans ammonium permease Mep2p reveals residues required for ammonium transport and signaling. Eukaryot. Cell. 8: 147-160.
Deschuyteneer, A., M. Boeckstaens, C. De Mees, P. Van Vooren, R. Wintjens, and A.M. Marini. (2013). SNPs altering ammonium transport activity of human Rhesus factors characterized by a yeast-based functional assay. PLoS One 8: e71092.
Durand A. and M. Merrick. (2006). In Vitro Analysis of the Escherichia coli AmtB-GlnK Complex Reveals a Stoichiometric Interaction and Sensitivity to ATP and 2-Oxoglutarate. J. Biol. Chem. 281: 29558-29567.
Fan, T.F., X.Y. Cheng, D.X. Shi, M.J. He, C. Yang, L. Liu, C.J. Li, Y.C. Sun, Y.Y. Chen, C. Xu, L. Zhang, and L.H. Liu. (2017). Molecular identification of tobacco NtAMT1.3 that mediated ammonium root-influx with high affinity and improved plant growth on ammonium when overexpressed in Arabidopsis and tobacco. Plant Sci 264: 102-111.
Fang, L., M. Wang, X. Chen, J. Zhao, J. Wang, and J. Liu. (2023). Analysis of the AMT gene family in chili pepper and the effects of arbuscular mycorrhizal colonization on the expression patterns of CaAMT2 genes. BMC Genomics 24: 158.
Filiz, E. and M.A. Akbudak. (2020). Ammonium transporter 1 (AMT1) gene family in tomato (Solanum lycopersicum L.): Bioinformatics, physiological and expression analyses under drought and salt stresses. Genomics. [Epub: Ahead of Print]
Fong, R.N., K.S. Kim, C. Yoshihara, W.B. Inwood, and S. Kustu. (2007). The W148L substitution in the Escherichia coli ammonium channel AmtB increases flux and indicates that the substrate is an ion. Proc. Natl. Acad. Sci. USA 104: 18706-18711.
Fu, W.L., P.F. Duan, Q. Wang, Y.X. Liao, Y.S. Wang, M.J. Xu, H.H. Jiang, X. Zhang, and Z.M. Rao. (2023). Transcriptomics reveals the effect of ammonia nitrogen concentration on F2 assimilation and the analysis of function. Synth Syst Biotechnol 8: 262-272.
Gruswitz, F., J. O'Connell 3rd, and R.M. Stroud. (2007). Inhibitory complex of the transmembrane ammonia channel, AmtB, and the cytosolic regulatory protein, GlnK, at 1.96 A. Proc. Natl. Acad. Sci. U.S.A. 104: 42-47.
Gruswitz, F., S. Chaudhary, J.D. Ho, A. Schlessinger, B. Pezeshki, C.M. Ho, A. Sali, C.M. Westhoff, and R.M. Stroud. (2010). Function of human Rh based on structure of RhCG at 2.1 Å. Proc. Natl. Acad. Sci. USA 107: 9638-9643.
Hall, J.A. and S. Kustu. (2011). The pivotal twin histidines and aromatic triad of the Escherichia coli ammonium channel AmtB can be replaced. Proc. Natl. Acad. Sci. USA 108: 13270-13274.
Huergo, L.F., M. Merrick, F.O. Pedrosa, L.S. Chubatsu, L.M. Araujo, and E.M. Souza. (2007). Ternary complex formation between AmtB, GlnZ and the nitrogenase regulatory enzyme DraG reveals a novel facet of nitrogen regulation in bacteria. Mol. Microbiol. 66: 1523-1535.
Inwood, W.B., J.A. Hall, K.S. Kim, R. Fong, and S. Kustu. (2009). Genetic evidence for an essential oscillation of transmembrane-spanning segment 5 in the Escherichia coli ammonium channel AmtB. Genetics 183: 1341-1355.
Ishikita, H. and E.W. Knapp. (2007). Protonation states of ammonia/ammonium in the hydrophobic pore of ammonia transporter protein AmtB. J. Am. Chem. Soc. 129(5):1210-1215.
Javelle, A., B. André, A.-M. Marini, and M. Chalot. (2003a). High-affinity ammonium transporters and nitrogen sensing in mycorrhizas. Trends Microbiol. 11: 53-55.
Javelle, A., B.-R. Rodríguez-Pastrana, C. Jacob, B. Botton, A. Brun, B. André, A.-M. Marini, and M. Chalot. (2001). Molecular characterization of two ammonium transporters from the ectomycorrhizal fungus Hebeloma cylindrosporum. FEBS Lett. 505: 393-398.
Javelle, A., D. Lupo, L. Zheng, X.D. Li, F.K. Winkler, and M. Merrick. (2006). An unusual twin-his arrangement in the pore of ammonia channels is essential for substrate conductance. J. Biol. Chem. 281: 39492-39498.
Javelle, A., M. Morel, B.-R. Rodríguez-Pastrana, B. Botton, B. André, A.-M. Marini, A. Brun, and M. Chalot. (2003b). Molecular characterization, function and regulation of ammonium transporters (Amt) and ammonium-metabolizing enzymes (GS, NADP-GDH) in the ectomycorrhizal fungus Hebeloma cylindrosporum. Mol. Microbiol. 47: 411-430.
Ji, Q., S. Hashmi, Z. Liu, J. Zhang, Y. Chen, and C.H. Huang. (2006). CeRh1 (rhr-1) is a dominant Rhesus gene essential for embryonic development and hypodermal function in Caenorhabditis elegans. Proc. Natl. Acad. Sci. USA 103: 5881-5886.
Kakinuma, M., C. Nakamoto, K. Kishi, D.A. Coury, and H. Amano. (2016). Isolation and functional characterization of an ammonium transporter gene, PyAMT1, related to nitrogen assimilation in the marine macroalga Pyropia yezoensis (Rhodophyta). Mar Environ Res. [Epub: Ahead of Print]
Khademi, S., J. O'Connell, III, J. Remis, Y. Robles-Colmenares, L.J.W. Miercke, and R.M. Stroud. (2004). Mechanism of ammonia transport by Amt/MEP/Rh: Structure of AmtB at 1.35 Å. Science 305: 1587-1594.
Kleiner, D. (1993). NH4+ transport systems. In: E.P. Bakker (Ed.), Alkali Cation Transport Systems in Prokaryotes. Boca Raton, FL: CRC Press, pp. 378-396.
Knepper, M.A. and P. Agre. (2004). Structural biology. The atomic architecture of a gas channel. Science 305: 1573-1574.
Lalonde, S., D.W. Ehrhardt, D. Loqué, J. Chen, S.Y. Rhee, and W.B. Frommer. (2008). Molecular and cellular approaches for the detection of protein-protein interactions: latest techniques and current limitations. Plant J. 53: 610-635.
Lanquar, V., D. Loqué, F. Hörmann, L. Yuan, A. Bohner, W.R. Engelsberger, S. Lalonde, W.X. Schulze, N. von Wirén, and W.B. Frommer. (2009). Feedback inhibition of ammonium uptake by a phospho-dependent allosteric mechanism in Arabidopsis. Plant Cell 21: 3610-3622.
Li, X., S. Jayachandran, H.H. Nguyen, and M.K. Chan. (2007). Structure of the Nitrosomonas europaea Rh protein. Proc. Natl. Acad. Sci. U.S.A. 104: 19279-19284.
Liu, Z., Y. Chen, R. Mo, C. Hui, J.F. Cheng, N. Mohandas, and C.H. Huang. (2000). Characterization of human RhCG and mouse RhCG as novel nonerythroid Rh glycoprotein homologues predominantly expressed in kidney and testis. J. Biol. Chem. 275: 25641-25651.
Lopez, C., S. Métral, D. Eladari, S. Drevensek, P. Gane, R. Chambreys, V. Bennett, J.-P. Cartron, C.L. Kim, and Y. Colin. (2005). The ammonium transporter RhBG. Requirement of a tyrosine-based signal and ankyrin-G for basolateral targeting and membrane anchorage in polarized kidney epithelial cells. J. Biol. Chem. 280: 8221-8228.
Loqué, D., L. Yuan, S. Kojima, A. Gojon, J. Wirth, S. Gazzarrini, K. Ishiyama, H. Takahashi, and N. von Wirén. (2006). Additive contribution of AMT1;1 and AMT1;3 to high-affinity ammonium uptake across the plasma membrane of nitrogen-deficient Arabidopsis roots. Plant J. 48: 522-534.
Loqué, D., S. Lalonde, L.L. Looger, N. von Wirén, and W.B. Frommer. (2007). A cytosolic trans-activation domain essential for ammonium uptake. Nature 446: 195-198.
Loqué, D., S.I. Mora, S.L. Andrade, O. Pantoja, and W.B. Frommer. (2009). Pore mutations in ammonium transporter AMT1 with increased electrogenic ammonium transport activity. J. Biol. Chem. 284: 24988-24995.
Lorenz, M.C. and J. Heitman. (1998). The MEP2 ammonium permease regulates pseudohyphal differentiation in Saccharomyces cerevisiae. EMBO J. 17: 1236-1247.
Ludewig, U., B. Neuhäuser, and M. Dynowski. (2007). Molecular mechanisms of ammonium transport and accumulation in plants. FEBS Lett. 581: 2301-2308.
Ludewig, U., N. von Wirén, and W.B. Frommer. (2002). Uniport of NH4+ by the root hair plasma membrane ammonium transporter LeAMT1;1. J. Biol. Chem. 277: 13548-13555.
Lupo, D., X.D. Li, A. Durand, T. Tomizaki, B. Cherif-Zahar, G. Matassi, M. Merrick, and F.K. Winkler. (2007). The 1.3-A resolution structure of Nitrosomonas europaea Rh50 and mechanistic implications for NH3 transport by Rhesus family proteins. Proc. Natl. Acad. Sci. U.S.A. 104: 19303-19308.
Marini, A. and B. André. (2000). In vivo N-glycosylation of the Mep2 high-affinity ammonium transporter of Saccharomyces cerevisiae reveals an extracytosolic N-terminus. Mol. Microbiol. 38: 552-564.
Marini, A., J. Springael, W.B. Frommer, and B. André. (2000). Cross-talk between ammonium transporters in yeast and interference by the soybean SAT1 protein. Mol. Microbiol. 35: 378-385.
Marini, A., S. Vissers, A. Urrestarazu, and B. André. (1994). Cloning and expression of the MEP1 gene encoding an ammonium transporter in Saccharomyces cerevisiae. EMBO J. 13: 3456-3463.
Marini, A.-M., G. Matassi, V. Raynal, B. Andre, J.P. Cartron, and B. Cherif-Zahar. (2000). The human Rhesus-associated RhAG protein and a kidney homologue promote ammonium transport in yeast. Nat. Genet. 26: 341-344.
Meier-Wagner, J., L. Nolden, M. Jakoby, R. Siewe, R. Krämer, and A. Burkovski. (2001). Multiplicity of ammonium uptake systems in Corynebacterium glutamicum: role of Amt and AmtB. Microbiology 147: 135-143.
Merhi, A., C. De Mees, R. Abdo, J. Victoria Alberola, and A.M. Marini. (2015). Wnt/β-Catenin Signaling Regulates the Expression of the Ammonium Permease Gene RHBG in Human Cancer Cells. PLoS One 10: e0128683.
Michenkova, M., S. Taki, M.C. Blosser, H.J. Hwang, T. Kowatz, F.J. Moss, R. Occhipinti, X. Qin, S. Sen, E. Shinn, D. Wang, B.S. Zeise, P. Zhao, N. Malmstadt, A. Vahedi-Faridi, E. Tajkhorshid, and W.F. Boron. (2021). Carbon dioxide transport across membranes. Interface Focus 11: 20200090.
Mishra, S., N. Welch, S.S. Singh, K.D. Singh, A. Bellar, A. Kumar, L.N. Deutz, M.D. Hanlon, S. Kant, S. Dastidar, H. Patel, V. Agrawal, A.H. Attaway, R. Musich, G.R. Stark, F.S. Tedesco, G.A. Truskey, I.D. Weiner, S.S. Karnik, and S. Dasarathy. (2024). Ammonia transporter RhBG initiates downstream signaling and functional responses by activating NFκB. Proc. Natl. Acad. Sci. USA 121: e2314760121.
Musa-Aziz, R., L.M. Chen, M.F. Pelletier, and W.F. Boron. (2009). Relative CO2/NH3 selectivities of AQP1, AQP4, AQP5, AmtB, and RhAG. Proc. Natl. Acad. Sci. USA 106: 5406-5411.
Nakhoul, N.L., S.M. Abdulnour-Nakhoul, E. Schmidt, R. Doetjes, E. Rabon, and L.L. Hamm. (2010). pH sensitivity of ammonium transport by Rhbg. Am. J. Physiol. Cell Physiol. 299: C1386-1397.
Neuhäuser, B., M. Dynowski, and U. Ludewig. (2009). Channel-like NH3 flux by ammonium transporter AtAMT2. FEBS Lett. 583: 2833-2838.
Ninnemann, O., J. Jauniaux, and W.B. Frommer. (1994). Identification of a high affinity NH4+ transporter from plants. EMBO J. 13: 3464-3471.
Ortiz-Ramirez, C., S.I. Mora, J. Trejo, and O. Pantoja. (2011). PvAMT1;1, a Highly Selective Ammonium Transporter That Functions as H+/NHFormula Symporter. J. Biol. Chem. 286: 31113-31122.
Pau, V.P., Y. Zhu, Z. Yuchi, Q.Q. Hoang, and D.S. Yang. (2007). Characterization of the C-terminal domain of a potassium channel from Streptomyces lividans (KcsA). J. Biol. Chem. 282: 29163-29169.
Paz-Yepes, J., A. Herrero, and E. Flores. (2007). The NtcA-regulated amtB gene is necessary for full methylammonium uptake activity in the cyanobacterium Synechococcus elongatus. J. Bacteriol. 189: 7791-7798.
Pedro-Roig, L., C. Lange, M.J. Bonete, J. Soppa, and J. Maupin-Furlow. (2013). Nitrogen regulation of protein-protein interactions and transcript levels of GlnK PII regulator and AmtB ammonium transporter homologs in Archaea. Microbiologyopen 2: 826-840.
Perin, G., T. Fletcher, V. Sagi-Kiss, D.C.A. Gaboriau, M.R. Carey, J.G. Bundy, and P.R. Jones. (2021). Calm on the surface, dynamic on the inside. Molecular homeostasis of Anabaena sp. PCC 7120 nitrogen metabolism. Plant Cell Environ 44: 1885-1907.
Rutherford, J.C., G. Chua, T. Hughes, M.E. Cardenas, and J. Heitman. (2008). A Mep2-dependent Transcriptional Profile Links Permease Function to Gene Expression during Pseudohyphal Growth in Saccharomyces cerevisiae. Mol. Biol. Cell 19: 3028-3039.
Rutherford, J.C., X. Lin, K. Nielsen, and J. Heitman. (2008). Amt2 permease is required to induce ammonium-responsive invasive growth and mating in Cryptococcus neoformans. Eukaryot. Cell. 7(2): 237-246.
Saier, M.H., Jr., B.H. Eng, S. Fard, J. Garg, D.A. Haggerty, W.J. Hutchinson, D.L. Jack, E.C. Lai, H.J. Liu, D.P. Nusinew, A.M. Omar, S.S. Pao, I.T. Paulsen, J.A. Quan, M. Sliwinski, T.-T. Tseng, S. Wachi, and G.B. Young. (1999). Phylogenetic characterization of novel transport protein families revealed by genome analyses. Biochim. Biophys. Acta 1422: 1-56.
Salussolia, C.L., A. Corrales, I. Talukder, R. Kazi, G. Akgul, M. Bowen, and L.P. Wollmuth. (2011). Interaction of the M4 Segment with Other Transmembrane Segments Is Required for Surface Expression of Mammalian α-Amino-3-hydroxy-5-methyl-4-isoxazolepropionic Acid (AMPA) Receptors. J. Biol. Chem. 286: 40205-40218.
Si, L., L. Pan, H. Wang, and X. Zhang. (2018). Identification of the role of Rh protein in ammonia excretion of swimming crab. J Exp Biol. [Epub: Ahead of Print]
Siewe, R.M., B. Weil, A. Burkovski, B.J. Eikmanns, M. Eikmanns, and R. Krämer. (1995). Functional and genetic characterization of the (Methyl)ammonium uptake carrier of Corynebacterium glutamicum. J. Biol. Chem. 271: 5398-5403.
Sohlenkamp, C., M. Shelden, S. Howitt, and M. Udvardi. (2000). Characterization of Arabidopsis AtAMT2, a novel ammonium transporter in plants. FEBS Lett. 467: 273-278.
Soupene, E., H. Lee, and S. Kustu. (2002b). Ammonium/methylammonium transport (Amt) proteins facilitate diffusion of NH3 bidirectionally. Proc. Natl. Acad. Sci. U.S.A. 99(6):3926-3931.
Soupene, E., L. He, D. Yan, and S. Kustu. (1998). Ammonia acquisition in enteric bacteria: physiological role of the ammonium/methylammonium transport B (AmtB) protein. Proc. Natl. Acad. Sci. USA 95: 7030-7034.
Soupene, E., N. King, E. Feild, P. Liu, K.K. Niyogi, C.-H. Huang, and S. Kustu. (2002d). Rhesus expression in a green alga is regulated by CO2. Proc. Natl. Acad. Sci. USA 99: 7769-7773.
Soupene, E., R.M. Ramirez, and S. Kustu. (2002c). Evidence that fungal MEP proteins mediate diffusion of the uncharged species NH3 across the cytoplasmic membrane. Mol. Cell Biol. 21(17):5733-5741.
Soupene, E., T. Chu, R.W. Corbin, D.F. Hunt, and S. Kustu. (2002a). Gas channels for NH3: proteins from hyperthermophiles complement an Escherichia coli mutant. J. Bacteriol. 184(12):3396-3400.
Soupene, E., W. Inwood, and S. Kustu. (2004). Lack of the Rhesus protein Rh1 impairs growth of the green alga Chlamydomonas reinhardtii at high CO2. Proc. Natl. Acad. Sci. USA 101: 7787-7792.
Szekely, D., B.E. Chapman, W.A. Bubb, and P.W. Kuchel. (2006). Rapid exchange of fluoroethylamine via the Rhesus complex in human erythrocytes: 19F NMR magnetization transfer analysis showing competition by ammonia and ammonia analogues. Biochemistry 45: 9354-9361.
Teichert, S., J.C. Rutherford, M. Wottawa, J. Heitman, and B. Tudzynski. (2008). Impact of ammonium permeases mepA, mepB, and mepC on nitrogen-regulated secondary metabolism in Fusarium fujikuroi. Eukaryot. Cell. 7(2): 187-201.
Thies, A.B., A.R. Quijada-Rodriguez, H. Zhouyao, D. Weihrauch, and M. Tresguerres. (2022). A Rhesus channel in the coral symbiosome membrane suggests a novel mechanism to regulate NH and CO delivery to algal symbionts. Sci Adv 8: eabm0303.
Thomas, G.H., J.G.L. Mullins, and M. Merrick. (2000). Membrane topology of the Mep/Amt family of ammonium transporters. Mol. Microbiol. 37: 331-344.
Thornton, J., D. Blakey, E. Scanlon, and M. Merrick. (2006). The ammonia channel protein AmtB from Escherichia coli is a polytopic membrane protein with a cleavable signal peptide. FEMS Microbiol. Lett. 258: 114-120.
Vázquez-Bermúdez, M.F., J. Paz-Yepes, A. Herrero, and E. Flores. (2002). The NtcA-activated amt1gene encodes a permease required for uptake of low concentrations of ammonium in the cyanobacterium Synechococcus sp. PCC7942. Microbiology 148: 861-869.
von Wittgenstein, N.J., C.H. Le, B.J. Hawkins, and J. Ehlting. (2014). Evolutionary classification of ammonium, nitrate, and peptide transporters in land plants. BMC Evol Biol 14: 11.
Walter, B., M. Küspert, D. Ansorge, R. Krämer, and A. Burkovski. (2008). Dissection of ammonium uptake systems in Corynebacterium glutamicum : mechanism of action and energetics of AmtA and AmtB. J. Bacteriol. 190: 2611-2614.
Wang, S., E.A. Orabi, S. Baday, S. Bernèche, and G. Lamoureux. (2012). Ammonium transporters achieve charge transfer by fragmenting their substrate. J. Am. Chem. Soc. 134: 10419-10427.
Weidinger, K., B. Neuhäuser, S. Gilch, U. Ludewig, O. Meyer, and I. Schmidt. (2007). Functional and physiological evidence for a rhesus-type ammonia transporter in Nitrosomonas europaea. FEMS Microbiol. Lett. 273: 260-267.
Westhoff, C.M., D.L. Siegel, C.G. Burd, and J.K. Foskett. (2004). Mechanism of genetic complementation of ammonium transport in yeast by human erythrocyte Rh-associated glycoprotein. J. Biol. Chem. 279: 17443-17448.
Westhoff, C.M., M. Ferreri-Jacobia, D.O. Mak, and J.K. Foskett. (2002). Identification of the erythrocyte Rh blood group glycoprotein as a mammalian ammonium transporter. J. Biol. Chem. 277: 12499-12502.
Worrell, R.T., L. Merk, and J.B. Matthews. (2008). Ammonium transport in the colonic crypt cell line, T84: role for Rhesus glycoproteins and NKCC1. Am. J. Physiol. Gastrointest Liver Physiol 294: G429-440.
Xie, K., Y. Ni, L. Bai, Y. Zhai, W. Zhou, B. Cheng, and X. Li. (2025). Functional Characterization of Ammonium Transporter During Symbiosis with Rhizobia and Arbuscular Mycorrhizal Fungi. J Fungi (Basel) 11:.
Yakunin, A.F. and P.C. Hallenbeck. (2002). AmtB is necessary for NH4+-induced nitrogenase switch-off and ADP-ribosylation in Rhodobacter capsulatus. J. Bacteriol. 184: 4081-4088.
Yang, W., X. Dong, Z. Yuan, Y. Zhang, X. Li, and Y. Wang. (2023). Genome-Wide Identification and Expression Analysis of the Ammonium Transporter Family Genes in Soybean. Int J Mol Sci 24:.
Yoshino, R., T. Morio, Y. Yamada, H. Kuwayama, M. Sameshima, Y. Tanaka, H. Sesaki, and M. Iijima. (2007). Regulation of Ammonia Homeostasis by the Ammonium Transporter AmtA in Dictyostelium discoideum. Eukaryot. Cell. 6: 2419-2428.
Yuan, L., D. Loqué, F. Ye, W.B. Frommer, and N. von Wirén. (2007). Nitrogen-dependent posttranscriptional regulation of the ammonium transporter AtAMT1;1. Plant Physiol. 143: 732-744.
Yuan, L., L. Graff, D. Loqué, S. Kojima, Y.N. Tsuchiya, H. Takahashi, and N. von Wirén. (2009). AtAMT1;4, a pollen-specific high-affinity ammonium transporter of the plasma membrane in Arabidopsis. Plant Cell Physiol. 50: 13-25.
Zhang, J., Q. Wang, C. Liu, J. Liu, Q. Qian, C. Ru, L. Liu, S. Yan, W. Liu, and G. Wang. (2024). Molecular Characterization, Evolution and Expression Analysis of Ammonium Transporter from Four Closely Related Species (Tephritidae). Life (Basel) 14:.
Zidi-Yahiaoui N., Callebaut I., Genetet S., Le Van Kim C., Cartron JP., Colin Y., Ripoche P. and Mouro-Chanteloup I. (2009). Functional analysis of human RhCG: comparison with E. coli ammonium transporter reveals similarities in the pore and differences in the vestibule. Am J Physiol Cell Physiol. 297(3):C537-47.